Relations of Homo sapiens DNAI1 in Comparative Toxicogenomics Database, through Pathway Commons

DNAI1 is affected by Aflatoxin B2 alpha [PMID 30157460]; N(alpha)-methyl-L-tryptophan [PMID 31054353]; acrylamide [PMID 32763439]; butane-2,3-dione [PMID 30710127]; cadmium atom [PMID 35301059]; entinostat [PMID 27188386]; pentane-2,3-dione [PMID 30710127]; propanal [PMID 26079696]; testosterone [PMID 33359661].